Target: MAEA
Organism: Homo sapiens
Identifier: Q7L5Y9
Protein name: E3 ubiquitin-protein transferase MAEA

Regulation collected from pathway and interaction resources:
BIRC6+RPS27A complex activates MAEA [SIGNOR; PMID 34199813]
BIRC6+UBA52 complex activates MAEA [SIGNOR; PMID 34199813]
BIRC6+UBB complex activates MAEA [SIGNOR; PMID 34199813]
BIRC6+UBC complex activates MAEA [SIGNOR; PMID 34199813]
RPS27A+UBE2A complex activates MAEA [SIGNOR; PMID 34199813]
RPS27A+UBE2B complex activates MAEA [SIGNOR; PMID 34199813]
RPS27A+UBE2C complex activates MAEA [SIGNOR; PMID 34199813]
RPS27A+UBE2D1 complex activates MAEA [SIGNOR; PMID 34199813]
RPS27A+UBE2D2 complex activates MAEA [SIGNOR; PMID 34199813]
RPS27A+UBE2D3 complex activates MAEA [SIGNOR; PMID 34199813]
RPS27A+UBE2D4 complex activates MAEA [SIGNOR; PMID 34199813]
RPS27A+UBE2E1 complex activates MAEA [SIGNOR; PMID 34199813]
RPS27A+UBE2E2 complex activates MAEA [SIGNOR; PMID 34199813]
RPS27A+UBE2E3 complex activates MAEA [SIGNOR; PMID 34199813]
RPS27A+UBE2G1 complex activates MAEA [SIGNOR; PMID 34199813]
RPS27A+UBE2G2 complex activates MAEA [SIGNOR; PMID 34199813]
RPS27A+UBE2H complex activates MAEA [SIGNOR; PMID 34199813]
RPS27A+UBE2I complex activates MAEA [SIGNOR; PMID 34199813]
RPS27A+UBE2J1 complex activates MAEA [SIGNOR; PMID 34199813]
RPS27A+UBE2J2 complex activates MAEA [SIGNOR; PMID 34199813]
RPS27A+UBE2K complex activates MAEA [SIGNOR; PMID 34199813]
RPS27A+UBE2L3 complex activates MAEA [SIGNOR; PMID 34199813]
RPS27A+UBE2L5 complex activates MAEA [SIGNOR; PMID 34199813]
RPS27A+UBE2L6 complex activates MAEA [SIGNOR; PMID 34199813]
RPS27A+UBE2M complex activates MAEA [SIGNOR; PMID 34199813]
RPS27A+UBE2N complex activates MAEA [SIGNOR; PMID 34199813]
RPS27A+UBE2NL complex activates MAEA [SIGNOR; PMID 34199813]
RPS27A+UBE2Q1 complex activates MAEA [SIGNOR; PMID 34199813]
RPS27A+UBE2Q2 complex activates MAEA [SIGNOR; PMID 34199813]
RPS27A+UBE2R2 complex activates MAEA [SIGNOR; PMID 34199813]
RPS27A+UBE2S complex activates MAEA [SIGNOR; PMID 34199813]
RPS27A+UBE2T complex activates MAEA [SIGNOR; PMID 34199813]
RPS27A+UBE2U complex activates MAEA [SIGNOR; PMID 34199813]
RPS27A+UBE2V1 complex activates MAEA [SIGNOR; PMID 34199813]
RPS27A+UBE2V2 complex activates MAEA [SIGNOR; PMID 34199813]
RPS27A+UBE2W complex activates MAEA [SIGNOR; PMID 34199813]
RPS27A+UBE2Z complex activates MAEA [SIGNOR; PMID 34199813]
UBA52+UBE2A complex activates MAEA [SIGNOR; PMID 34199813]
UBA52+UBE2B complex activates MAEA [SIGNOR; PMID 34199813]
UBA52+UBE2C complex activates MAEA [SIGNOR; PMID 34199813]
UBA52+UBE2D1 complex activates MAEA [SIGNOR; PMID 34199813]
UBA52+UBE2D2 complex activates MAEA [SIGNOR; PMID 34199813]
UBA52+UBE2D3 complex activates MAEA [SIGNOR; PMID 34199813]
UBA52+UBE2D4 complex activates MAEA [SIGNOR; PMID 34199813]
UBA52+UBE2E1 complex activates MAEA [SIGNOR; PMID 34199813]
UBA52+UBE2E2 complex activates MAEA [SIGNOR; PMID 34199813]
UBA52+UBE2E3 complex activates MAEA [SIGNOR; PMID 34199813]
UBA52+UBE2G1 complex activates MAEA [SIGNOR; PMID 34199813]
UBA52+UBE2G2 complex activates MAEA [SIGNOR; PMID 34199813]
UBA52+UBE2H complex activates MAEA [SIGNOR; PMID 34199813]
UBA52+UBE2I complex activates MAEA [SIGNOR; PMID 34199813]
UBA52+UBE2J1 complex activates MAEA [SIGNOR; PMID 34199813]
UBA52+UBE2J2 complex activates MAEA [SIGNOR; PMID 34199813]
UBA52+UBE2K complex activates MAEA [SIGNOR; PMID 34199813]
UBA52+UBE2L3 complex activates MAEA [SIGNOR; PMID 34199813]
UBA52+UBE2L5 complex activates MAEA [SIGNOR; PMID 34199813]
UBA52+UBE2L6 complex activates MAEA [SIGNOR; PMID 34199813]
UBA52+UBE2M complex activates MAEA [SIGNOR; PMID 34199813]
UBA52+UBE2N complex activates MAEA [SIGNOR; PMID 34199813]
UBA52+UBE2NL complex activates MAEA [SIGNOR; PMID 34199813]
UBA52+UBE2Q1 complex activates MAEA [SIGNOR; PMID 34199813]
UBA52+UBE2Q2 complex activates MAEA [SIGNOR; PMID 34199813]
UBA52+UBE2R2 complex activates MAEA [SIGNOR; PMID 34199813]
UBA52+UBE2S complex activates MAEA [SIGNOR; PMID 34199813]
UBA52+UBE2T complex activates MAEA [SIGNOR; PMID 34199813]
UBA52+UBE2U complex activates MAEA [SIGNOR; PMID 34199813]
UBA52+UBE2V1 complex activates MAEA [SIGNOR; PMID 34199813]
UBA52+UBE2V2 complex activates MAEA [SIGNOR; PMID 34199813]
UBA52+UBE2W complex activates MAEA [SIGNOR; PMID 34199813]
UBA52+UBE2Z complex activates MAEA [SIGNOR; PMID 34199813]
UBB+UBE2A complex activates MAEA [SIGNOR; PMID 34199813]
UBB+UBE2B complex activates MAEA [SIGNOR; PMID 34199813]
UBB+UBE2C complex activates MAEA [SIGNOR; PMID 34199813]
UBB+UBE2D1 complex activates MAEA [SIGNOR; PMID 34199813]
UBB+UBE2D2 complex activates MAEA [SIGNOR; PMID 34199813]
UBB+UBE2D3 complex activates MAEA [SIGNOR; PMID 34199813]
UBB+UBE2D4 complex activates MAEA [SIGNOR; PMID 34199813]
UBB+UBE2E1 complex activates MAEA [SIGNOR; PMID 34199813]
UBB+UBE2E2 complex activates MAEA [SIGNOR; PMID 34199813]
UBB+UBE2E3 complex activates MAEA [SIGNOR; PMID 34199813]
UBB+UBE2G1 complex activates MAEA [SIGNOR; PMID 34199813]
UBB+UBE2G2 complex activates MAEA [SIGNOR; PMID 34199813]
UBB+UBE2H complex activates MAEA [SIGNOR; PMID 34199813]
UBB+UBE2I complex activates MAEA [SIGNOR; PMID 34199813]
UBB+UBE2J1 complex activates MAEA [SIGNOR; PMID 34199813]
UBB+UBE2J2 complex activates MAEA [SIGNOR; PMID 34199813]
UBB+UBE2K complex activates MAEA [SIGNOR; PMID 34199813]
UBB+UBE2L3 complex activates MAEA [SIGNOR; PMID 34199813]
UBB+UBE2L5 complex activates MAEA [SIGNOR; PMID 34199813]
UBB+UBE2L6 complex activates MAEA [SIGNOR; PMID 34199813]
UBB+UBE2M complex activates MAEA [SIGNOR; PMID 34199813]
UBB+UBE2N complex activates MAEA [SIGNOR; PMID 34199813]
UBB+UBE2NL complex activates MAEA [SIGNOR; PMID 34199813]
UBB+UBE2Q1 complex activates MAEA [SIGNOR; PMID 34199813]
UBB+UBE2Q2 complex activates MAEA [SIGNOR; PMID 34199813]
UBB+UBE2R2 complex activates MAEA [SIGNOR; PMID 34199813]
UBB+UBE2S complex activates MAEA [SIGNOR; PMID 34199813]
UBB+UBE2T complex activates MAEA [SIGNOR; PMID 34199813]
UBB+UBE2U complex activates MAEA [SIGNOR; PMID 34199813]
UBB+UBE2V1 complex activates MAEA [SIGNOR; PMID 34199813]
UBB+UBE2V2 complex activates MAEA [SIGNOR; PMID 34199813]
UBB+UBE2W complex activates MAEA [SIGNOR; PMID 34199813]
UBB+UBE2Z complex activates MAEA [SIGNOR; PMID 34199813]
UBC+UBE2A complex activates MAEA [SIGNOR; PMID 34199813]
UBC+UBE2B complex activates MAEA [SIGNOR; PMID 34199813]
UBC+UBE2C complex activates MAEA [SIGNOR; PMID 34199813]
UBC+UBE2D1 complex activates MAEA [SIGNOR; PMID 34199813]
UBC+UBE2D2 complex activates MAEA [SIGNOR; PMID 34199813]
UBC+UBE2D3 complex activates MAEA [SIGNOR; PMID 34199813]
UBC+UBE2D4 complex activates MAEA [SIGNOR; PMID 34199813]
UBC+UBE2E1 complex activates MAEA [SIGNOR; PMID 34199813]
UBC+UBE2E2 complex activates MAEA [SIGNOR; PMID 34199813]
UBC+UBE2E3 complex activates MAEA [SIGNOR; PMID 34199813]
UBC+UBE2G1 complex activates MAEA [SIGNOR; PMID 34199813]
UBC+UBE2G2 complex activates MAEA [SIGNOR; PMID 34199813]
UBC+UBE2H complex activates MAEA [SIGNOR; PMID 34199813]
UBC+UBE2I complex activates MAEA [SIGNOR; PMID 34199813]
UBC+UBE2J1 complex activates MAEA [SIGNOR; PMID 34199813]
UBC+UBE2J2 complex activates MAEA [SIGNOR; PMID 34199813]
UBC+UBE2K complex activates MAEA [SIGNOR; PMID 34199813]
UBC+UBE2L3 complex activates MAEA [SIGNOR; PMID 34199813]
UBC+UBE2L5 complex activates MAEA [SIGNOR; PMID 34199813]
UBC+UBE2L6 complex activates MAEA [SIGNOR; PMID 34199813]
UBC+UBE2M complex activates MAEA [SIGNOR; PMID 34199813]
UBC+UBE2N complex activates MAEA [SIGNOR; PMID 34199813]
UBC+UBE2NL complex activates MAEA [SIGNOR; PMID 34199813]
UBC+UBE2Q1 complex activates MAEA [SIGNOR; PMID 34199813]
UBC+UBE2Q2 complex activates MAEA [SIGNOR; PMID 34199813]
UBC+UBE2R2 complex activates MAEA [SIGNOR; PMID 34199813]
UBC+UBE2S complex activates MAEA [SIGNOR; PMID 34199813]
UBC+UBE2T complex activates MAEA [SIGNOR; PMID 34199813]
UBC+UBE2U complex activates MAEA [SIGNOR; PMID 34199813]
UBC+UBE2V1 complex activates MAEA [SIGNOR; PMID 34199813]
UBC+UBE2V2 complex activates MAEA [SIGNOR; PMID 34199813]
UBC+UBE2W complex activates MAEA [SIGNOR; PMID 34199813]
UBC+UBE2Z complex activates MAEA [SIGNOR; PMID 34199813]
AR (Androgen receptor) regulates transcription of MAEA [HTRIdb; PMID 20610535]

Intercellular roles and location: cell adhesion, intracellular, plasma membrane